ano6 (ZFIN:ZDB-GENE-081104-64)
GO-CAM causal activity model. Organism: Danio rerio.

Annotated activities:
- ano6 acts causally upstream of or within sprouting angiogenesis [mutant phenotype: PMID 25384978]